Organism: Bacillus subtilis 168
Source: SubtiWiki functional category

Genes and their functions:
- ctaC (BSU_14890): respiration
   product: cytochrome-c oxidase (subunit II)
   EC: 1.9.3.1
   reaction: 4 [Fe(II)cytochrome c] + 4 H+ + O2 => 4 [Fe(III)cytochrome c] + 2 H2O (according to UniProt)
   cofactors: Cu(A) [PMID 10837475]
   localization: cell membrane [PMID 23880299]
- ctaD (BSU_14900): respiration
   product: cytochrome-c oxidase (subunit I)
   EC: 1.9.3.1
   reaction: 4 [Fe(II)cytochrome c] + 4 H+ + O2 => 4 [Fe(III)cytochrome c] + 2 H2O (according to UniProt)
   cofactors: 2 heme A molecules, Cu(B) [PMID 10837475]
   localization: cell membrane (according to Swiss-Prot)
- ctaE (BSU_14910): respiration
   product: cytochrome-c oxidase (subunit III)
   EC: 1.9.3.1
   reaction: 4 [Fe(II)cytochrome c] + 4 H+ + O2 => 4 [Fe(III)cytochrome c] + 2 H2O (according to UniProt)
   localization: cell membrane [PMID 23880299]
- ctaF (BSU_14920): respiration
   product: cytochrome-c oxidase (subunit IV)
   EC: 1.9.3.1
   reaction: 4 [Fe(II)cytochrome c] + 4 H+ + O2 => 4 [Fe(III)cytochrome c] + 2 H2O (according to UniProt)
   localization: cell membrane (according to Swiss-Prot)
- ctaG (BSU_14930): formation of functional cytochrome C-oxidase (caa3)
   localization: cell membrane (according to UniProt)
- ctaK (BSU_30660): assembly of the CuA center in cytochrome caa3 (together with sco)
   reaction: assembly of the CuA center in cytochrome caa3 (together with sco) [PMID 33590545]
   localization: cell membrane (lipoprotein) [PMID 33590545]
- ctaM (BSU_19140): control of activity of both cytochrome caa3 and cytochrome aa3
   reaction: control of activity of both cytochrome caa3 and cytochrome aa3 [PMID 33590545]
   localization: cell membrane [PMID 33590545]
- cydA (BSU_38760): respiration
   product: cytochrome bd ubiquinol oxidase (subunit I), high affinity terminal oxidase
   reaction: 2 ubiquinol + n H+ + O2 => 2 ubiquinone + n H+ + 2 H2O (according to UniProt)
   cofactors: heme b, heme d (according to UniProt)
   localization: cell membrane (according to Swiss-Prot)
- cydB (BSU_38750): respiration
   product: cytochrome bd ubiquinol oxidase (subunit II), high affinity terminal oxidase
   reaction: 2 ubiquinol + n H+ + O2 => 2  ubiquinone + n H+ + 2 H2O (according to UniProt)
   cofactors: heme b, heme d (according to UniProt)
   localization: cell membrane (according to Swiss-Prot)
- cydC (BSU_38740): required for expression of cytochrome bd
   product: ABC transporter  (membrane protein)
   localization: cell membrane [PMID 10092453]
- cydD (BSU_38730): required for expression of cytochrome bd
   product: ABC transporter  (ATP-binding protein)
   localization: cell membrane [PMID 10092453]
- qoxA (BSU_38170): respiration
   product: cytochrome aa3 quinol oxidase (subunit II)
   EC: 1.10.3.-
   reaction: 2 quinol + O2 => 2 quinone + 2 H2O (according to UniProt)
   localization: cell membrane [PMID 18763711]
- qoxB (BSU_38160): respiration
   product: cytochrome aa3 quinol oxidase (subunit I)
   EC: 1.10.3.-
   reaction: 2 quinol + O2 => 2 quinone + 2 H2O (according to UniProt)
   cofactors: Cu(B) [PMID 10837475]
   localization: cell membrane [PMID 18763711]
- qoxC (BSU_38150): respiration
   product: cytochrome aa3 quinol oxidase (subunit III)
   EC: 1.10.3.-
   reaction: 2 quinol + O2 => 2 quinone + 2 H2O (according to UniProt)
   localization: cell membrane (according to UniProt)
- qoxD (BSU_38140): respiration
   product: cytochrome aa3 quinol oxidase (subunit IV)
   EC: 1.10.3.-
   reaction: 2 quinol + O2 => 2 quinone + 2 H2O (according to UniProt)
   localization: cell membrane (according to UniProt)
- sco (BSU_21750): maturation of cytochrome c oxidase caa3
   product: synthesis of cytochrome oxidase protein
   reaction: electron transfer to the maturing oxidase cytochrome c oxidase caa3 [PMID 19921776]
   cofactors: contains copper bound by two cysteines and a histidine residue [PMID 19921776]
   localization: lipoprotein, cell membrane  [PMID 19921776]
- ythA (BSU_30710): respiration
   product: cytochrome bd2, menaquinol oxidase (7:1 protons)
   localization: cell membrane (according to UniProt)
- ythB (BSU_30720): respiration
   product: cytochrome bd2, menaquinol oxidase (7:1 protons)
   localization: cell membrane (according to UniProt)
- narG (BSU_37280): nitrate respiration, nitrogen assimilation
   product: nitrate reductase (alpha subunit)
   reaction: quinol + nitrate => quinone + H2O + nitrite (according to UniProt)
   cofactors: Fe-S cluster [PMID 11289299]; MoCo [PMID 11289299]
   localization: cell membrane [PMID 23880299]
- narH (BSU_37270): nitrate respiration, nitrogen assimilation
   product: nitrate reductase (beta subunit)
   reaction: quinol + nitrate => quinone + H2O + nitrite (according to UniProt)
   cofactors: Fe-S cluster [PMID 11289299]
   localization: cell membrane (according to UniProt)
- narI (BSU_37250): nitrate respiration, nitrogen assimilation
   product: nitrate reductase (gamma subunit)
   reaction: quinol + nitrate => quinone + H2O + nitrite (according to UniProt)
   cofactors: heme b [PMID 11289299]
   localization: cell membrane (according to UniProt)
- narJ (BSU_37260): nitrate respiration, nitrogen assimilation
   product: chaperone for the nitrate reductase (protein J)
- narK (BSU_37320): nitrate respiration, nitrite export
   product: nitrite extrusion protein
   localization: cell membrane [PMID 18763711]
- nasD (BSU_03300): utilization of nitrite as nitrogen source
   product: assimilatory nitrite reductase (subunit)
   EC: 1.7.1.4
   reaction: 2 H2O + 3 NADP+ + NH4+ => 5 H+ + 3 NADPH + nitrite (according to UniProt); 2 H2O + 3 NAD+ + NH4+ => 5 H+ + 3 NADH + nitrite (according to UniProt)
   cofactors: Fe-S cluster [PMID 11289299]; FAD [PMID 11289299]
- nasE (BSU_03290): utilization of nitrite as nitrogen source
   product: assimilatory nitrite reductase (subunit)
   EC: 1.7.1.4
   reaction: 2 H2O + 3 NADP+ + NH4+ => 5 H+ + 3 NADPH + nitrite (according to UniProt); 2 H2O + 3 NAD+ + NH4+ => 5 H+ + 3 NADH + nitrite (according to UniProt)
   cofactors: NAD [PMID 11289299]; FeS cluster [PMID 29292548]
   localization: cytoplasm (according to Swiss-Prot)
- nasF (BSU_03280): nitrate respiration
   product: uroporphyrinogen methyltransferase
   EC: 2.1.1.107
   reaction: 2 S-adenosyl-L-methionine + uroporphyrinogen III => H+ + precorrin-2 + 2 S-adenosyl-L-homocysteine (according to UniProt)
- ywcJ (BSU_38060): unknown
   localization: cell membrane (according to UniProt)
- yojN (BSU_19390): unknown
- cccA (BSU_25190): respiration
   product: cytochrome c550
   cofactors: heme c [PMID 2166045]
   localization: cell membrane (outer side) [PMID 2166045]
- cccB (BSU_35270): respiration
   product: cytochrome c551
   cofactors: heme C [PMID 33705278]
   localization: cell membrane (outer side), lipoprotein anchored via a diacyl glycerol tail [PMID 10473570]
- ccdA (BSU_17930): cytochrome c synthesis
   product: thiol-disulfide oxidoreductase
   localization: cell membrane (according to Swiss-Prot)
- ndh (BSU_12290): respiration
   product: NADH dehydrogenase (Menaquinone 7 & no proton)
   cofactors: FAD [PMID 31133996]
   localization: membrane associated [PMID 18763711]
- qcrA (BSU_22560): respiration
   product: menaquinol:cytochrome c oxidoreductase (iron-sulfur subunit)
   cofactors: Fe-S cluster [PMID 29292548]
   localization: cell membrane [PMID 23880299]; delivered to the membrane by the tatAY-tatCY protein secretion system, this depends on prior dusulfide bond formation and co-factor insertion [PMID 24652282, 23256564]
- qcrB (BSU_22550): respiration
   product: menaquinol:cytochrome c oxidoreductase (cytochrome b subunit)
   cofactors: heme, covalently bound to Cys-43 [PMID 9535866]
   localization: cell membrane [PMID 23880299]
- qcrC (BSU_22540): respiration
   product: menaquinol:cytochrome c oxidoreductase (cytochrome b/c subunit)
   localization: cell membrane [PMID 23880299]
- resA (BSU_23150): cytochrome c biogenesis
   product: extracytoplasmic thioredoxin
   localization: cell membrane (according to UniProt)
- resB (BSU_23140): cytochrome c biogenesis
   product: part of the resB-resC haem translocase
   reaction: haem-binding protein,  translocation of haem from the cytoplasmic to the extracytoplasmic site of the membrane  [PMID 19682263]
   localization: cell membrane  resB-resC [PMID 19682263]
- resC (BSU_23130): cytochrome c biogenesis
   product: part of the resB-resC haem translocase
   reaction: haem-binding protein, translocation of haem from the cytoplasmic to the extracytoplasmic site of the membrane [PMID 19682263]
   localization: cytoplasma membrane [PMID 19682263]

Category: Respiration

Parent categories: Metabolism > Electron transport and ATP synthesis

Sub-categories: Terminal oxidases; Anaerobic respiration; Respiration/ other
